Ppp2ca (MGI:MGI:1321159)
Organism: Mus musculus
Type: Gene Ontology causal activity model

Annotated activities:
- Ppp2ca has GABA receptor binding; occurs in brain [direct assay: PMID 16754670]
- Ppp2ca has identical protein binding [sequence orthology: PMID 19029245]
- Ppp2ca acts causally upstream of or within regulation of protein catabolic process [sequence orthology: PMID 19029245]
- Ppp2ca acts causally upstream of or within protein dephosphorylation [author statement supported by traceable reference: PMID 9882488]
- Ppp2ca acts causally upstream of or within regulation of protein autophosphorylation [sequence orthology: PMID 19029245]
- Ppp2ca acts causally upstream of or within mesoderm development [mutant phenotype: PMID 9770493]
- Ppp2ca acts causally upstream of or within regulation of cell cycle [author statement supported by traceable reference: PMID 9770493]
- Ppp2ca acts causally upstream of or within regulation of protein phosphorylation [sequence orthology: PMID 19029245]
- Ppp2ca acts causally upstream of or within regulation of signaling receptor activity [sequence orthology: PMID 19029245]
- Ppp2ca has protein binding; input Ntrk1; occurs in spinal cord [physical interaction: PMID 19029245]
- Ppp2ca has protein binding; input Ntrk1; occurs in dorsal root ganglion [physical interaction: PMID 19029245]
- Ppp2ca has protein binding; input Ppp2r5d; occurs in spinal cord [physical interaction: PMID 19029245]
- Ppp2ca has protein binding; input Bcl2; occurs in brain [physical interaction: PMID 16717086]
- Ppp2ca has protein binding; input Axin1 [physical interaction: PMID 9920888]
- Ppp2ca has protein binding [physical interaction: PMID 16754670]
- Ppp2ca has protein binding; input Ntrk1; occurs in forebrain [physical interaction: PMID 19029245]
- Ppp2ca has protein binding; input Nr3c1 [physical interaction: PMID 12885400]
- Ppp2ca has protein binding; input Ppp2r5d; occurs in forebrain [physical interaction: PMID 19029245]
- Ppp2ca has protein binding; input Hdac1 [physical interaction: PMID 16109736]
- Ppp2ca has protein binding; input Ppp2r5d; occurs in dorsal root ganglion [physical interaction: PMID 19029245]
- Ppp2ca has protein binding; input Nr1i3 [physical interaction: PMID 12885400]
- Ppp2ca has protein serine/threonine phosphatase activity [author statement supported by traceable reference: PMID 9770493]
Other statements:
- Ppp2ca (located in cytoplasm) [direct assay: PMID 10781942]
- Ppp2ca (located in cytosol) [direct assay: PMID 12885400]
- Ppp2ca (located in plasma membrane) [direct assay: PMID 10781942]
- Ppp2ca (part of protein phosphatase type 2A complex (part of brain)) [direct assay: PMID 16717086]
- Ppp2ca (part of protein phosphatase type 2A complex) [sequence orthology: PMID 19029245]